A mathematical model


Rules and equations
- d(v1)/dt = (-Inap(v1, h) - Ikdr(v1) - Il(v1) - gsynI * (b31 * fouti(v3) + b41 * fouti(v4) + sdum1) * (v1 - EsynI) - gsynE * (c11 * Drive1 + c21 * Drive2 + c31 * Drive3) * (v1 - EsynE)) / C
- d(v2)/dt = (-Iad(v2, m2) - Il(v2) - gsynI * (b32 * fouti(v3) + b42 * fouti(v4) + sdum2) * (v2 - EsynI) - gsynE * (a12 * foute(v1) + c22 * Drive2 + c12 * Drive1 + edum) * (v2 - EsynE)) / C
- d(v3)/dt = (-Iad(v3, m3) - Il(v3) - gsynI * (b23 * fouti(v2) + b43 * fouti(v4) + sdum3) * (v3 - EsynI) - gsynE * c13 * Drive1 * (v3 - EsynE)) / C
- d(v4)/dt = (-Iad(v4, m4) - Il(v4) - gsynI * (b24 * fouti(v2) + b34 * fouti(v3) + sdum4) * (v4 - EsynI) - gsynE * (c14 * Drive1 + c24 * Drive2) * (v4 - EsynE)) / C
- d(h)/dt = (hpinf(v1) - h) / tauinf(v1)
- d(m2)/dt = (-m2 + Kad2 * fouti(v2)) / Tad2
- d(m3)/dt = (-m3 + Kad3 * fouti(v3)) / Tad3
- d(m4)/dt = (-m4 + Kad4 * fouti(v4)) / Tad4
- (variable not named in the file) = 1 / (1 + exp((v - V12outpute) / Koutpute))
- (variable not named in the file) = 1 / (1 + exp((v - V12outputi) / Koutputi))
- (variable not named in the file) = 1 / (1 + exp((v - V12n) / kn))
- (variable not named in the file) = 1 / (1 + exp((v - V12mp) / kmp))
- (variable not named in the file) = 1 / (1 + exp((v - V12hp) / khp))
- (variable not named in the file) = tauhp / cosh((v - V12hp) / (2 * khp))
- (variable not named in the file) = gNaP * mpinf(v) * h * (v - ENa)
- (variable not named in the file) = gKdr * ninf(v)^4 * (v - EK)
- (variable not named in the file) = gAD * m * (v - EK)
- (variable not named in the file) = gL * (v - Eleak)
- inh1 = b31 * fouti(v3) + b41 * fouti(v4)
- inh2 = b32 * fouti(v3) + b42 * fouti(v4)
- inh3 = b23 * fouti(v2) + b43 * fouti(v4)
- inh4 = b24 * fouti(v2) + b34 * fouti(v3)
- exc2 = a12 * foute(v1)

Functions
- max(x, y) = {x if x > y; otherwise y}
- min(x, y) = {x if x < y; otherwise y}
- heav(x) = {0 if x < 0; 1 if x > 0}

Parameters
C = 20; gL = 2.8; Eleak = -60; gsynE = 10; EsynE = 0; gsynI = 60; EsynI = -75; EK = -85; ENa = 50; V12n = -29; kn = -4; gKdr = 5
V12mp = -40; kmp = -6; V12hp = -48; khp = 6; tauhp = 6000; gNaP = 5; gAD = 10; Tad2 = 2000; Tad3 = 1000; Tad4 = 2000; Kad2 = 0.9; Kad3 = 1.3
Kad4 = 0.9; V12outpute = -30; Koutpute = -8; V12outputi = -30; Koutputi = -4; a12 = 0.4; b23 = 0.25; b24 = 0.35; b31 = 0.3; b32 = 0.05; b34 = 0.35; b41 = 0.2
b42 = 0.35; b43 = 0.1; Drive1 = 1; Drive2 = 1; Drive3 = 1; c11 = 0.115; c12 = 0.3; c13 = 0.63; c14 = 0.33; c21 = 0.07; c22 = 0.3; c24 = 0.4
c31 = 0.025; nf = 1; sdum1 = 0; sdum2 = 0; sdum3 = 0; sdum4 = 0; edum = 0; v1 = -60; v2 = -60; v3 = -60; v4 = -60; h = 0.35
m2 = 0; m3 = 0; m4 = 0

This is rubinetal_resp_cpg.ode (SBML model, repository matthiaskoenig/sbmlutils).



XPP model
This model was converted from XPP ode format to SBML using sbmlutils-0.1.5a6.
# RESPIRATORY RHYTHM MODEL # J. Rubin, N. Shevtsova, B. Ermentrout, J. Smith, I. Rybak # J. Neurophysiol. 101:2146-2165, 2009
# parameters/initial conditions set to give 3-phase rhythm
# general parameters p C=20 p gL=2.8 p Eleak=-60 p gsynE=10 p EsynE=0 p gsynI=60 p EsynI=-75 p EK=-85 p ENa=50
# parameters of NaP and Kdr currents p V12n=-29,kn=-4,gKdr=5,V12mp=-40,kmp=-6 p V12hp=-48,khp=6,tauhp=6000,gNaP=5
# parameters of adaptive neurons p gAD=10,Tad2=2000,Tad3=1000,Tad4=2000 p Kad2=0.9,Kad3=1.3,Kad4=0.9
# parameters of output function p V12outpute=-30,Koutpute=-8 p V12outputi=-30,Koutputi=-4
foute(v)=1./(1+exp((v-V12outpute)/Koutpute)) fouti(v)=1./(1+exp((v-V12outputi)/Koutputi))
# between neurons p a12=0.4,b23=0.25,b24=0.35,b31=0.3,b32=0.05,b34=0.35 p b41=0.2,b42=0.35,b43=0.1 p Drive1=1,Drive2=1,Drive3=1 p c11=0.115,c12=0.3,c13=0.63,c14=0.33 p c21=0.07,c22=0.3,c24=0.4,c31=0.025 p nf=1 p sdum1=0,sdum2=0,sdum3=0,sdum4=0,edum=0
init v1=-60,v2=-60,v3=-60,v4=-60 init h=0.35,m2=0,m3=0,m4=0
# functions ninf(v)=1./(1+exp((v-V12n)/kn)) mpinf(v)=1./(1+exp((v-V12mp)/kmp)) hpinf(v)=1./(1+exp((v-V12hp)/khp)) tauinf(v)=tauhp/cosh((v-V12hp)/(2*khp))
# currents Inap(v,h)=gNaP*mpinf(v)*h*(v-ENa) Ikdr(v)=gKdr*ninf(v)^4*(v-EK) Iad(v,m)=gAD*m*(v-EK) Il(v)=gL*(v-Eleak)
# ODEs v1'=(-Inap(v1,h)-Ikdr(v1)-Il(v1)-gsynI*(b31*fouti(v3)+b41*fouti(v4)+sdum1)*(v1-EsynI)-gsynE*(c11*Drive1+c21*Drive2+c31*Drive3)*(v1-EsynE))/C v2'=(-Iad(v2,m2)-Il(v2)-gsynI*(b32*fouti(v3)+b42*fouti(v4)+sdum2)*(v2-EsynI)-gsynE*(a12*foute(v1)+c22*Drive2+c12*Drive1+edum)*(v2-EsynE))/C v3'=(-Iad(v3,m3)-Il(v3)-gsynI*(b23*fouti(v2)+b43*fouti(v4)+sdum3)*(v3-EsynI)-gsynE*(c13*Drive1)*(v3-EsynE))/C v4'=(-Iad(v4,m4)-Il(v4)-gsynI*(b24*fouti(v2)+b34*fouti(v3)+sdum4)*(v4-EsynI)-gsynE*(c14*Drive1+c24*Drive2)*(v4-EsynE))/C h'=(hpinf(v1)-h)/tauinf(v1) m2'=(-m2+Kad2*fouti(v2))/Tad2 m3'=(-m3+Kad3*fouti(v3))/Tad3 m4'=(-m4+Kad4*fouti(v4))/Tad4
aux inh1=b31*fouti(v3)+b41*fouti(v4) aux inh2=b32*fouti(v3)+b42*fouti(v4) aux inh3=b23*fouti(v2)+b43*fouti(v4) aux inh4=b24*fouti(v2)+b34*fouti(v3)
aux exc2=a12*foute(v1)
@ dt=0.1,total=10000,meth=qualrk,xp=t,yp=v1,xlow=0,xhi=1000,ylo=-80,yhi=20.,bound=5000,maxstor=10000001
done
This file has been produced by sbmlutils.
Copyright © 2017 Matthias Koenig
Redistribution and use of any part of this model, with or without modification, are permitted provided that the following conditions are met:
Redistributions of this SBML file must retain the above copyright notice, this list of conditions and the following disclaimer.
Redistributions in a different form must reproduce the above copyright notice, this list of conditions and the following disclaimer in the documentation and/or other materials provided with the distribution.